Curated chemical-gene interactions, Comparative Toxicogenomics Database
Organism: Rattus norvegicus

Interactions in context:
- the compound inhibits the reaction [[TNF protein co-treated with IL1B protein co-treated with IFNG protein] affects the localization of BAX protein] (PMID 23138875)
- the compound inhibits the reaction [[TNF protein co-treated with IL1B protein co-treated with IFNG protein] results in increased expression of CASP3 protein] (PMID 23138875)
- the compound inhibits the reaction [[TNF protein co-treated with IL1B protein co-treated with IFNG protein] affects the localization of RELA protein] (PMID 23138875)
- the compound inhibits the reaction [[TNF protein co-treated with IL1B protein co-treated with IFNG protein] inhibits the reaction [Glucose results in increased secretion of INS1 protein]] (PMID 23138875)
- the compound inhibits the reaction [[TNF protein co-treated with IL1B protein co-treated with IFNG protein] results in decreased expression of NFKBIA protein] (PMID 23138875)
- the compound inhibits the reaction [[TNF protein co-treated with IL1B protein co-treated with IFNG protein] results in increased cleavage of PARP1 protein] (PMID 23138875)
- the compound inhibits the reaction [[TNF protein co-treated with IL1B protein co-treated with IFNG protein] results in increased expression of NOS2 protein] (PMID 23138875)

Effects on cell and tissue processes:
- the compound inhibits the reaction [Hydrogen Peroxide results in increased reactive oxygen species biosynthetic process], in Brain, Cell Line, Tumor (PMID 16647178)

Compound: quercitrin (MeSH C012526)
